ModelSEED biochemistry: compounds

decyl sulfate (cpd41160): formula C10H21O4S, charge -1; SMILES CCCCCCCCCCOS(=O)(=O)[O-]; InChIKey CSMFSDCPJHNZRY-UHFFFAOYSA-M; MetaCyc CPD-21748; ChEBI 83020; reaction: O2 + 2-Oxoglutarate + decyl sulfate => CO2 + Succinate + Sulfate + H+ + Decanal (rxn55936)
octyl sulfate (cpd41161): formula C8H17O4S, charge -1; SMILES CCCCCCCCOS(=O)(=O)[O-]; InChIKey UZZYXUGECOQHPU-UHFFFAOYSA-M; MetaCyc CPD-21749; ChEBI 83021; reaction: O2 + 2-Oxoglutarate + octyl sulfate => CO2 + Succinate + Sulfate + H+ + 1-Octanal (rxn55934)
2alpha,17beta-dihydroxyandrost-4-en-3-one (cpd41162): formula C19H28O3, charge 0; SMILES C[C@]12CC[C@H]3[C@@H](CCC4=CC(=O)[C@H](O)C[C@@]43C)[C@@H]1CC[C@@H]2O; InChIKey ZOIPFFUVGMVQGE-DTQPDNRZSA-N; ChEBI 83025; reaction: O2 + Testosterone + reduced [NADPH--hemoprotein reductase] <=> H2O + H+ + 2alpha,17beta-dihydroxyandrost-4-en-3-one + oxidized [NADPH--hemoprotein reductase] (rxn55827)
a 3'-terminal ribonucleotide 3'-phosphate residue (cpd41163): formula C5H7O9P2R2, charge -3; SMILES *[C@@H]1O[C@H](COP(*)(=O)[O-])[C@@H](OP(=O)([O-])[O-])[C@H]1O; ChEBI 83062
a 3'-terminal ribonucleotide 2',3'-cyclic phosphate residue (cpd41164): formula C5H6O8P2R2, charge -2; SMILES *[C@@H]1O[C@H](COP(*)(=O)[O-])[C@H]2OP(=O)([O-])O[C@H]21; ChEBI 83064
tRNA 3'-terminal nucleotidyl-cytidyl-cytidine residue (cpd41165): formula C23H30N6O20P3R2, charge -3; SMILES *[C@@H]1O[C@H](COP(*)(=O)[O-])[C@@H](OP(=O)([O-])OC[C@H]2O[C@@H](n3ccc(N)nc3=O)[C@H](O)[C@@H]2OP(=O)([O-])OC[C@H]2O[C@@H](n3ccc(N)nc3=O)[C@H](O)[C@@H]2O)[C@H]1O; ChEBI 83069
tRNA 3'-terminal nucleotidyl-cytidyl-cytidyl-adenosine residue (cpd41166): formula C33H41N11O26P4R2, charge -4; SMILES *[C@@H]1O[C@H](COP(*)(=O)[O-])[C@@H](OP(=O)([O-])OC[C@H]2O[C@@H](n3ccc(N)nc3=O)[C@H](O)[C@@H]2OP(=O)([O-])OC[C@H]2O[C@@H](n3ccc(N)nc3=O)[C@H](O)[C@@H]2OP(=O)([O-])OC[C@H]2O[C@@H](n3cnc4c(N)ncnc43)[C@H](O)[C@@H]2O)[C@H]1O; ChEBI 83071
(R)-S(6)-acetyldihydrolipoamide (cpd41167): formula C10H19NO2S2, charge 0; SMILES CC(=O)S[C@@H](CCS)CCCCC(N)=O; InChIKey ARGXEXVCHMNAQU-SECBINFHSA-N; synonyms S-[(3R)-8-amino-8-oxo-1-sulfanyloctan-3-yl] ethanethioate; ChEBI 83096; reaction: Acetyl-CoA + Dihydrolipoamide <=> CoA + (R)-S(6)-acetyldihydrolipoamide (rxn50144)
(R)-N(6)-lipoyl-L-lysine residue (cpd41168): formula C14H25N2O2R2S2, charge 1; SMILES *[NH2+][C@@H](CCCCNC(=O)CCCC[C@@H]1CCSS1)C(*)=O; ChEBI 83099
(R)-N(6)-(S(8)-acetyldihydrolipoyl)-L-lysine residue (cpd41169): formula C16H29N2O3R2S2, charge 1; SMILES *[NH2+][C@@H](CCCCNC(=O)CCCC[C@@H](S)CCSC(C)=O)C(*)=O; ChEBI 83111
(R)-N(6)-(S(8)-succinyldihydrolipoyl)-L-lysine residue (cpd41170): formula C18H30N2O5R2S2, charge 0; SMILES *[NH2+][C@@H](CCCCNC(=O)CCCC[C@@H](S)CCSC(=O)CCC(=O)[O-])C(*)=O; ChEBI 83120
(R)-N(6)-(S(8)-2-methylpropanoyldihydrolipoyl)-L-lysine residue (cpd41171): formula C18H33N2O3R2S2, charge 1; SMILES *[NH2+][C@@H](CCCCNC(=O)CCCC[C@@H](S)CCSC(=O)C(C)C)C(*)=O; ChEBI 83142
(R)-N(6)-(S(8)-aminomethyldihydrolipoyl)-L-lysine residue (cpd41172): formula C15H31N3O2R2S2, charge 2; SMILES *[NH2+][C@@H](CCCCNC(=O)CCCC[C@@H](S)CCSC[NH3+])C(*)=O; ChEBI 83143
L-erythro-N-acylsphing-4-enine (cpd41173): formula C19H36NO3R, charge 0; SMILES *C(=O)N[C@H](CO)[C@@H](O)/C=C/CCCCCCCCCCCCC; synonyms L-erythro-ceramide; ChEBI 83223; reaction: UDP-glucose + L-erythro-N-acylsphing-4-enine <=> UDP + H+ + beta-D-glucosyl-L-erythro-N-acylsphing-4-enine (rxn51716)
beta-D-glucosyl-L-erythro-N-acylsphing-4-enine (cpd41174): formula C25H46NO8R, charge 0; SMILES *C(=O)N[C@H](CO[C@@H]1O[C@H](CO)[C@@H](O)[C@H](O)[C@H]1O)[C@@H](O)/C=C/CCCCCCCCCCCCC; ChEBI 83224; reaction: UDP-glucose + L-erythro-N-acylsphing-4-enine <=> UDP + H+ + beta-D-glucosyl-L-erythro-N-acylsphing-4-enine (rxn51716)
an L-alpha amino acid residue (cpd41175): formula C2H3NOR3, charge 1; SMILES *[NH2+][C@@H](*)C(*)=O; synonyms L-alpha-amino acid residue; L-alpha-amino acid residues; a [protein]-L-amino acid; a peptidyl-L-amino acid; an L-amino acid within a protein; MetaCyc Protein-L-amino-Acids; ChEBI 83228
beta-D-galactosyl-(1<->1')-sphinganine (cpd41176): formula C24H50NO7, charge 1; SMILES CCCCCCCCCCCCCCC[C@@H](O)[C@@H]([NH3+])CO[C@@H]1O[C@H](CO)[C@H](O)[C@H](O)[C@H]1O; InChIKey FIFSBOWKHSUGDL-ZTJQIGGLSA-O; synonyms (2S,3R)-1-(beta-D-galactopyranosyloxy)-3-hydroxyoctadecan-2-aminium; beta-D-galactosyl-(1<->1')-D-erythro-C-18-dihydrosphingosine; dihydropsychosine; ChEBI 83234; reaction: Sphinganine + UDP-D-galactopyranose <=> UDP + H+ + beta-D-galactosyl-(1<->1')-sphinganine (rxn51725)
1-octadecanoyl-2-(5Z,8Z,11Z,14Z-eicosatetraenoyl)-sn-glycero-3-phospho-(1D-myo-inositol 3,4,5-triphosphate) (cpd41177): formula C47H79O22P4, charge -7; SMILES CCCCC/C=C\C/C=C\C/C=C\C/C=C\CCCC(=O)O[C@H](COC(=O)CCCCCCCCCCCCCCCCC)COP(=O)([O-])O[C@H]1[C@H](O)[C@@H](OP(=O)([O-])[O-])[C@H](OP(=O)([O-])[O-])[C@@H](OP(=O)([O-])[O-])[C@H]1O; InChIKey BRGYSCORDHSZEK-WWZVCVIKSA-G; synonyms 1-octadecanoyl-2-(5Z,8Z,11Z,14Z-eicosatetraenoyl)-sn-glycero-3-phospho-(1D-myo-inositol 3,4,5-triphosphate)(7-); 1-octadecanoyl-2-(5Z,8Z,11Z,14Z-icosatetraenoyl)-sn-glycero-3-phospho-(1D-myo-inositol 3,4,5-triphosphate)(7-); 1-stearoyl-2-arachidonoylphosphatidylinositol 3,4,5-triphosphate(7-); ChEBI 83243; reaction: ATP + 1-octadecanoyl-2-(5Z,8Z,11Z,14Z)-eicosatetraenoyl-sn-glycero-3-phospho-1D-myo-inositol 4,5-bisphosphate <=> ADP + H+ + 1-octadecanoyl-2-(5Z,8Z,11Z,14Z-eicosatetraenoyl)-sn-glycero-3-phospho-(1D-myo-inositol 3,4,5-triphosphate) (rxn51722)
N-(2-hydroxy-hexanoyl)-sphing-4-enine (cpd41178): formula C24H47NO4, charge 0; SMILES CCCCCCCCCCCCC/C=C/[C@@H](O)[C@H](CO)NC(=O)C(O)CCCC; InChIKey FEGZDPQHPXJRTR-HFYDYZBHSA-N; synonyms N-(2-hydroxyhexanoyl)sphing-4-enine; N-[(2S,3R,4E)-1,3-dihydroxyoctadec-4-en-2-yl]-2-hydroxyhexanamide; ChEBI 83244; reaction: UDP-D-galactopyranose + N-(2-hydroxy-hexanoyl)-sphing-4-enine <=> UDP + H+ + N-(2-hydroxy-hexanoyl)-beta-D-galactosyl-sphing-4-enine (rxn51723)
N-(2-hydroxyacyl)-beta-D-galactosyl-sphing-4-enine (cpd41179): formula C26H49NO9R, charge 1; SMILES *C(=O)C(O)[NH2+][C@@H](CO[C@@H]1O[C@H](CO)[C@H](O)[C@H](O)[C@H]1O)[C@H](O)/C=C/CCCCCCCCCCCCC; synonyms N-(2-hydroxyacyl)-beta-D-galactosylsphing-4-enine; ChEBI 83245; reaction: UDP-D-galactopyranose + a N-(2-hydroxyacyl)sphing-4-enine <=> UDP + H+ + N-(2-hydroxyacyl)-beta-D-galactosyl-sphing-4-enine (rxn51989)
N-(2-hydroxy-hexanoyl)-beta-D-galactosyl-sphing-4-enine (cpd41180): formula C30H57NO9, charge 0; SMILES CCCCCCCCCCCCC/C=C/[C@@H](O)[C@H](CO[C@@H]1O[C@H](CO)[C@H](O)[C@H](O)[C@H]1O)NC(=O)C(O)CCCC; InChIKey VAXTVBSQQLTFHH-DIMREOEMSA-N; synonyms N-(2-hydroxyhexanoyl)-beta-D-galactosylsphing-4-enine; N-[(2S,3R,4E)-1-(beta-D-galactopyranosyloxy)-3-hydroxyoctadec-4-en-2-yl]-2-hydroxyhexanamide; ChEBI 83246; reaction: UDP-D-galactopyranose + N-(2-hydroxy-hexanoyl)-sphing-4-enine <=> UDP + H+ + N-(2-hydroxy-hexanoyl)-beta-D-galactosyl-sphing-4-enine (rxn51723)
N-(2-hydroxy-hexanoyl)-sphinganine (cpd41182): formula C24H49NO4, charge 0; SMILES CCCCCCCCCCCCCCC[C@@H](O)[C@H](CO)NC(=O)C(O)CCCC; InChIKey IBQAJPHETRMPLD-ZVTBYLAHSA-N; synonyms N-[(2S,3R)-1,3-dihydroxyoctadecan-2-yl]-2-hydroxyhexanamide; ChEBI 83248; reaction: UDP-D-galactopyranose + N-(2-hydroxy-hexanoyl)-sphinganine <=> UDP + H+ + N-(2-hydroxyhexanoyl)-beta-D-galactosylsphinganine (rxn51724)
an N-(2-hydroxyacyl)-beta-D-galactosyl-sphinganine (cpd41183): formula C26H51NO9R, charge 1; SMILES *C(=O)C(O)[NH2+][C@@H](CO[C@@H]1O[C@H](CO)[C@H](O)[C@H](O)[C@H]1O)[C@H](O)CCCCCCCCCCCCCCC; synonyms N-(2-hydroxyacyl)-beta-D-galactosyldihydrosphingosine; ChEBI 83249; reaction: UDP-D-galactopyranose + an N-(2-hydroxyacyl)-sphinganine <=> UDP + H+ + an N-(2-hydroxyacyl)-beta-D-galactosyl-sphinganine (rxn51988)
N-(2-hydroxyhexanoyl)-beta-D-galactosylsphinganine (cpd41184): formula C30H59NO9, charge 0; SMILES CCCCCCCCCCCCCCC[C@@H](O)[C@H](CO[C@@H]1O[C@H](CO)[C@H](O)[C@H](O)[C@H]1O)NC(=O)C(O)CCCC; InChIKey BJZNHNFMFBYHQS-RGKFGAROSA-N; synonyms N-(2-hydroxyhexanoyl)-beta-D-galactosyldihydrosphingosine; N-[(2S,3R)-1-(beta-D-galactopyranosyloxy)-3-hydroxyoctadecan-2-yl]-2-hydroxyhexanamide; ChEBI 83257; reaction: UDP-D-galactopyranose + N-(2-hydroxy-hexanoyl)-sphinganine <=> UDP + H+ + N-(2-hydroxyhexanoyl)-beta-D-galactosylsphinganine (rxn51724)
(8Z,10E,14Z)-12-hydroperoxyeicosatrienoate (cpd41187): formula C20H33O4, charge -1; SMILES CCCCC/C=C\CC(/C=C/C=C\CCCCCCC(=O)[O-])OO; InChIKey CZOASFIZEHMKCK-VHBNVGGOSA-M; synonyms (8Z,10E,14Z)-12-hydroperoxyicosa-8,10,14-trienoate; (8Z,10E,14Z)-12-hydroperoxyicosatrienoate(1-); 12-HPTrE(1-); ChEBI 83334; reaction: O2 + 8,11,14-Icosatrienoate => (8Z,10E,14Z)-12-hydroperoxyeicosatrienoate (rxn51738)
14-hydroperoxy-(4Z,7Z,10Z,12E,16Z,19Z)-docosahexaenoate (cpd41188): formula C22H31O4, charge -1; SMILES CC/C=C\C/C=C\CC(/C=C/C=C\C/C=C\C/C=C\CCC(=O)[O-])OO; InChIKey OAGAUECBCOAGOL-BGKMTWLOSA-M; synonyms (4Z,7Z,10Z,12E,16Z,19Z)-14-hydroperoxydocosa-4,7,10,12,16,19-hexaenoate; (4Z,7Z,10Z,12E,16Z,19Z)-14-hydroperoxydocosahexaenoate(1-); 14-HPD(4,7,10,12,16,19)HE(1-); ChEBI 83336; reaction: O2 + Docosahexaenoic acid => 14-hydroperoxy-(4Z,7Z,10Z,12E,16Z,19Z)-docosahexaenoate (rxn51739)
10-hydroperoxy-(6Z,8E,12Z)-octadecatrienoate (cpd41189): formula C18H29O4, charge -1; SMILES CCCCC/C=C\CC(/C=C/C=C\CCCCC(=O)[O-])OO; InChIKey NBHLHVQEXIPLAI-XCHAJGETSA-M; synonyms (6Z,8E,12Z)-10-HPOTrE(1-); (6Z,8E,12Z)-10-hydroperoxyoctadeca-6,8,12-trienoate; (6Z,8E,12Z)-10-hydroperoxyoctadecatrienoate(1-); ChEBI 83342; reaction: O2 + Gamolenic acid => 10-hydroperoxy-(6Z,8E,12Z)-octadecatrienoate (rxn51740)
1-O-methyl-8-hydroperoxy-(5Z,9E,11Z,14Z)-eicosatetraenoate (cpd41190): formula C21H34O4, charge 0; SMILES CCCCC/C=C\C/C=C\C=C\C(C/C=C\CCCC(=O)OC)OO; InChIKey GNTURDCSUKZVNZ-WIAJBTPCSA-N; synonyms (5Z,9E,11Z,14Z)-8-hydroperoxyeicosatetraenoyl methyl ester; methyl (5Z,9E,11Z,14Z)-8-hydroperoxyicosa-5,9,11,14-tetraenoate; methyl 8-hydroperoxy-(5Z,9E,11Z,14Z)-eicosatetraenoate; methyl 8-hydroperoxy-(5Z,9E,11Z,14Z)-icosatetraenoate; ChEBI 83344; reaction: O2 + 1-O-methyl-(5Z,8Z,11Z,14Z)-eicosatetraenoate => 1-O-methyl-8-hydroperoxy-(5Z,9E,11Z,14Z)-eicosatetraenoate (rxn51741)
N-(octadecanoyl)-sphing-4-enine-1-phosphocholine (cpd41196): formula C41H83N2O6P, charge 0; SMILES CCCCCCCCCCCCC/C=C/[C@@H](O)[C@H](COP(=O)([O-])OCC[N+](C)(C)C)NC(=O)CCCCCCCCCCCCCCCCC; InChIKey LKQLRGMMMAHREN-YJFXYUILSA-N; synonyms (2S,3R,4E)-3-hydroxy-2-(octadecanoylamino)octadec-4-en-1-yl 2-(trimethylazaniumyl)ethyl phosphate; (2S,3R,4E)-3-hydroxy-2-(stearoylamino)octadec-4-en-1-yl 2-(trimethylammonio)ethyl phosphate; 2,3-(N-Steroylsphingosyl)-1-phosphocholine; 2,3-Sppc; C18 Sphingomyelin; N-octadecanoylsphing-4-enine-1-phosphocholine; N-octadecanoylsphingosine-1-phosphocholine; N-stearoylsphing-4-enine-1-phosphocholine; ChEBI 83358; reaction: H2O + N-(octadecanoyl)-sphing-4-enine-1-phosphocholine => H+ + Phosphocholine + N-octadecanoylsphing-4-enine (rxn53675)
N-(tetracosanoyl)-sphing-4-enine-1-phosphocholine (cpd41197): formula C47H95N2O6P, charge 0; SMILES CCCCCCCCCCCCC/C=C/[C@@H](O)[C@H](COP(=O)([O-])OCC[N+](C)(C)C)NC(=O)CCCCCCCCCCCCCCCCCCCCCCC; InChIKey QEDPUVGSSDPBMD-XTAIVQBESA-N; synonyms (2S,3R,4E)-3-hydroxy-2-(tetracosanoylamino)octadec-4-en-1-yl 2-(trimethylammonio)ethyl phosphate; (2S,3R,4E)-3-hydroxy-2-(tetracosanoylamino)octadec-4-en-1-yl 2-(trimethylazaniumyl)ethyl phosphate; C24 Sphingomyelin; N-lignoceroylsphing-4-enine-1-phosphocholine; N-tetracosanoylsphing-4-enine-1-phosphocholine; N-tetracosanoylsphingosine-1-phosphocholine; SM(d18:1/24:0); SPH(d18:1/24:0); ChEBI 83360; reaction: H2O + N-(tetracosanoyl)-sphing-4-enine-1-phosphocholine => H+ + Phosphocholine + N-tetracosanoyl-sphing-4-enine (rxn52061)
a ribonucleoside 3',5'-bisphosphate (cpd41200): formula C5H7O10P2R, charge -4; SMILES *[C@@H]1O[C@H](COP(=O)([O-])[O-])[C@@H](OP(=O)([O-])[O-])[C@H]1O; ChEBI 83402; reaction: H2O + a ribonucleoside 3',5'-bisphosphate <=> Phosphate + a ribonucleoside 5'-phosphate (rxn51745)